Summary of the effects of curcumin, chlorogenic acid (CGA) and their combination on the NFKB signalling pathway
Chlorogenic Acid Potentiates the Anti-Inflammatory Activity of Curcumin in LPS-Stimulated THP-1 Cells. Akshay Bisht, et al. Nutrients. 2020 Sep;12(9):2706. PMC7551420, F5

Summary of the effects of curcumin, chlorogenic acid (CGA) and their combination on the NF-κB signalling pathway. LPS, lipopolysaccharide; TLR-4, toll-like receptor-4; IκB-α, inhibitor of κB-α; TNF-α, tumour necrosis factor-α; IL, interleukin; COX-2, cyclooxygenase-2; iNOS, inducible nitric oxide synthase. Upregulation (►) and downregulation (●) of mRNA levels.
